Peptidoglycan recycling in Psychromonas ingrahamii (strain DSM 17664 / CCUG 51855 / 37)

Class: Cell wall biogenesis

Member: N-acetylmuramic acid 6-phosphate etherase, gene murQ (Ping_1065), UniProt A1STT9, EC 4.2.1.126
  N-acetyl-D-muramate 6-phosphate + H2O = N-acetyl-D-glucosamine 6-phosphate + (R)-lactate [RHEA:26410]
  Function: Specifically catalyzes the cleavage of the D-lactyl ether substituent of MurNAc 6-phosphate, producing GlcNAc 6-phosphate and D-lactate. Together with AnmK, is also required for the utilization of anhydro-N-acetylmuramic acid (anhMurNAc) either imported from the medium or derived from its own cell wall murein, and thus plays a role in cell wall recycling.
  Evidence for the pathway: by sequence model
Member: Beta-hexosaminidase, gene nagZ (Ping_1987), UniProt A1SW90, EC 3.2.1.52
  Hydrolysis of terminal non-reducing N-acetyl-D-hexosamine residues in N-acetyl-beta-D-hexosaminides.
  Location: Cytoplasm
  Evidence for the pathway: by sequence model
